Organisms with evidence: Allochromatium vinosum, Salmonella enterica subsp. enterica serovar Typhimurium, Archaeoglobus fulgidus, Nitratidesulfovibrio vulgaris, Megalodesulfovibrio gigas, Arabidopsis thaliana, Escherichia coli str. K-12 substr. MG1655, Homo sapiens, Saccharomyces cerevisiae, endosymbiont of Riftia pachyptila, Ensifer meliloti, Chlorobaculum tepidum, Pseudanabaena limnetica, Acidithiobacillus ferrooxidans, Pseudomonas putida KT2440, Rhodobacter capsulatus
Source: MetaCyc
The source copy stores no step order; order and directions below are inferred from shared metabolites.

Reaction steps:
1. intracellular S0 + a thiol => intracellular S0 + a perthiol (spontaneous)
   follows step 2
2. a perthiol + a [Rhd protein]-L-cysteine => a thiol + a [Rhd protein] persulfide (EC 2.8.1.-)
   enzyme: perthiol:[Rhd] sulfurtransferase [Allochromatium vinosum], encoded by rhd (Alvin_2599)
   follows step 3
3. a [Rhd protein] persulfide + a [TusA]-L-cysteine => a [TusA sulfur-carrier protein]-S-sulfanyl-L-cysteine + a [Rhd protein]-L-cysteine (EC 2.8.1.-)
   enzyme: [Rhd]-S-sulfanylcysteine:[TusA] sulfurtransferase [Allochromatium vinosum], encoded by tusA (Alvin_2600)
   follows step 4
4. a [TusA sulfur-carrier protein]-S-sulfanyl-L-cysteine + a [DsrE protein]-L-cysteine => a [DsrE protein] persulfide + a [TusA]-L-cysteine (EC 2.8.1.-)
   enzyme: [TusA]-S-sulfanylcysteine:[DsrE] sulfurtransferase [Allochromatium vinosum], encoded by dsrE (Alvin_1253) + dsrF (Alvin_1254) + dsrH (O87898)
   follows step 7
5. a [DsrC]-S-sulfanyl-L-cysteine + an oxidized unknown electron carrier => a [DsrC]-trisulfide + a reduced unknown electron carrier
   enzyme: [DsrC]-S-sulfanyl-L-cysteine oxidoreductase (trisulfide-forming), gene not recorded
   follows step 7
6. a [DsrC]-trisulfide + 3 H2O + NAD+ <=> sulfite + a [DsrC protein]-dithiol + NADH + 3 H+ (EC 1.8.1.M5)
   enzyme: dissimilatory sulfite reductase [Salmonella enterica], encoded by asrA (STM2548) + asrB (STM2549); cofactors: a [4Fe-4S] iron-sulfur cluster, siroheme
   enzyme: dissimilatory sulfite reductase [Archaeoglobus fulgidus], encoded by dsrA (AF_0423) + dsrB (AF_0424); cofactors: a [4Fe-4S] iron-sulfur cluster, siroheme
   enzyme: dissimilatory sulfite reductase [Desulfovibrio vulgaris], encoded by dsvA (DVU_0402) + dsvB (DVU_0403); cofactors: a [4Fe-4S] iron-sulfur cluster, siroheme
   enzyme: dissimilatory sulfite reductase [Desulfovibrio gigas], encoded by dsrB, dsrA; located in cytosol
7. a [DsrE protein] persulfide + a [DsrC protein]-dithiol => a [DsrE protein]-L-cysteine + a [DsrC]-S-sulfanyl-L-cysteine (EC 2.8.1.-)
   enzyme: [DsrEFH]-S-sulfanylcysteine:[DsrC] sulfurtransferase [Allochromatium vinosum], encoded by dsrC (O87899)
   follows step 4
8. adenosine 5'-phosphosulfate + Reduced-AprM <=> sulfite + AMP + Oxidized-AprM + 2 H+ (EC 1.8.99.2)
   enzyme: adenylylsulfate reductase, gene not recorded
   follows step 10
9. sulfite + a menaquinone + H2O => sulfate + a menaquinol (EC 1.8.5.6)
   enzyme: sulfite dehydrogenase [Allochromatium vinosum], encoded by soeC (Alvin_2489) + soeB (Alvin_2490) + soeA (Alvin_2491)
   follows step 6
10. H+ + sulfate + ATP <=> adenosine 5'-phosphosulfate + diphosphate (EC 2.7.7.4)
   enzyme: sulfate adenylyltransferase [Archaeoglobus fulgidus], encoded by sat (AF_1667); cofactors: Zn2+
   enzyme: sulfate adenylyltransferase [Arabidopsis thaliana], encoded by APS2 (At1g19920), APS1 (At3g22890); located in chloroplast
   enzyme: sulfate adenylyltransferase [Escherichia coli], encoded by cysD (b2752) + cysN (b2751); located in cytosol
   enzyme: sulfate adenylyltransferase [Homo sapiens], encoded by PAPSS1 (O43252), PAPSS2 (O95340)
   enzyme: sulfate adenylyltransferase [Saccharomyces cerevisiae], encoded by met3 (YJR010W); cofactors: Mg2+; inhibited by AMP (competitive), adenosine 5'-phosphosulfate (allosteric), hydrogen sulfide
   enzyme: sulfate adenylyltransferase, gene not recorded; cofactors: Zn2+, Co2+
   enzyme: sulfate adenylyltransferase [Arabidopsis thaliana], encoded by APS3 (At4g14680)
   enzyme: sulfate adenylyltransferase [endosymbiont of Riftia pachyptila], encoded by sat (Q54506)
   enzyme: ATP sulfurylase [Arabidopsis thaliana], encoded by APS4 (At5g43780)
   enzyme: sulfate adenylyltransferase, gene not recorded (protein sulfate adenylyltransferase large subunit + sulfate adenylyltransferase small subunit)
   enzyme: sulfate adenylyltransferase [Sinorhizobium meliloti], encoded by cysD (R00943) + cysN (R01111)
   enzyme: sulfate adenylyltransferase [Allochromatium vinosum], encoded by sat (Alvin_1118), cysD (D3RNJ5), cysN (D3RNJ6)
11. hydrogen sulfide + an electron-transfer quinone => a polysulfide + an electron-transfer quinol (EC 1.8.5.4)
   enzyme: sulfide:quinone reductase [Chlorobaculum tepidum], encoded by CT0117 (Q8KG51)
   enzyme: sulfide-quinone oxidoreductase [Pseudanabaena limnetica], encoded by sqr (Q9KI51); inhibited by aurachin C, 2-n-nonyl-4-hydroxyquinoline-N-oxide
   enzyme: sulfide:quinone reductase [Chlorobaculum tepidum], encoded by CT1087 (Q8KDG3); located in inner membrane (sensu Gram-negative Bacteria)
   enzyme: sulfide:quinone oxidoreductase [Acidithiobacillus ferrooxidans], encoded by sqr (Q4W5U9); cofactors: FAD; located in inner membrane (sensu Gram-negative Bacteria)
   enzyme: sulfide:quinone oxidoreductase [Pseudomonas putida], encoded by sqr (Q88RS6); activated by FAD; located in periplasm (sensu Gram-negative Bacteria)
   enzyme: sulfide-quinone oxidoreductase [Rhodobacter capsulatus], encoded by sqr (Q52722); located in periplasm (sensu Gram-negative Bacteria)
12. Reduced-AprM + a menaquinone => Oxidized-AprM + a menaquinol
   enzyme: AprM:menaquinone reductase, gene not recorded

Genes (28): rhd, tusA, dsrE, dsrF, dsrH, asrA, asrB, dsrA, dsrB, dsvA, dsvB, dsrC, soeC, soeB, soeA, sat, APS2, cysD, cysN, PAPSS1, APS1, PAPSS2, met3, APS3, APS4, CT0117, sqr, CT1087

Pathway name: superpathway of sulfide oxidation (phototrophic sulfur bacteria)

Identifier: PWY-6676
Pathway class: Sulfide Oxidation
Sub-pathways: sulfite oxidation III; sulfur oxidation IV (intracellular sulfur)
Expected taxonomic range: Chlorobiaceae; Ectothiorhodospiraceae; Chromatiaceae
Key reactions: adenylylsulfate reductase
